lipopolysaccharide, E coli O55-B5 (part 4 of 12)
Mus musculus, Comparative Toxicogenomics Database, MeSH C482199

- [4-hydroxybenzoic acid co-treated with 5-(3-(4-(4-benzylpiperazin-1-yl)-N-(4-phenylthiazol-2-yl))propanamide] inhibits the reaction [[Nigericin co-treated with lipopolysaccharide, E coli O55-B5] results in increased expression of IL1B mRNA] (PMID 39389441)
- 4-hydroxybenzoic acid inhibits the reaction [lipopolysaccharide, E coli O55-B5 results in increased expression of IL1B mRNA] (PMID 39389441)
- 4-hydroxybenzoic acid inhibits the reaction [[Nigericin co-treated with lipopolysaccharide, E coli O55-B5] results in increased expression of IL1B mRNA] (PMID 39389441)
- 4-hydroxybenzoic acid inhibits the reaction [[Nigericin co-treated with lipopolysaccharide, E coli O55-B5] results in increased secretion of IL1B protein] (PMID 39389441)
- 4-hydroxybenzoic acid promotes the reaction [3-(5-(4-(cyclopentyloxy)-2-hydroxybenzoyl)-2-((3-hydroxy-1,2-benzisoxazol-6-yl)methoxy)phenyl)propionic acid inhibits the reaction [lipopolysaccharide, E coli O55-B5 results in increased expression of IL1B mRNA]] (PMID 39389441)
- [5-(3-(4-(4-benzylpiperazin-1-yl)-N-(4-phenylthiazol-2-yl))propanamide co-treated with 4-hydroxybenzoic acid] inhibits the reaction [[Nigericin co-treated with lipopolysaccharide, E coli O55-B5] results in increased secretion of IL1B protein] (PMID 39389441)
- 5-(3-(4-(4-benzylpiperazin-1-yl)-N-(4-phenylthiazol-2-yl))propanamide inhibits the reaction [[Nigericin co-treated with lipopolysaccharide, E coli O55-B5] results in increased expression of IL1B mRNA] (PMID 39389441)
- 6-methoxyflavone inhibits the reaction [lipopolysaccharide, E coli O55-B5 results in increased secretion of IL1B protein] (PMID 35272244)
- 7-Ala-angiotensin (1-7) inhibits the reaction [lipoxin A4 inhibits the reaction [lipopolysaccharide, E coli O55-B5 results in increased expression of IL1B protein]] (PMID 29969931)
- Acetylcysteine inhibits the reaction [lipopolysaccharide, E coli O55-B5 results in increased secretion of IL1B protein] (PMID 37369159)
- [Adenosine Triphosphate co-treated with lipopolysaccharide, E coli O55-B5] results in increased expression of IL1B mRNA (PMID 33524445)
- [Adenosine Triphosphate co-treated with lipopolysaccharide, E coli O55-B5] results in increased expression of IL1B protein (PMID 36627344)
- [Alendronate co-treated with Lovastatin co-treated with lipopolysaccharide, E coli O55-B5] results in increased secretion of IL1B protein (PMID 21430599)
- bifenthrin inhibits the reaction [lipopolysaccharide, E coli O55-B5 results in increased expression of IL1B mRNA] (PMID 27916261)
- bisphenol A diglycidyl ether affects the reaction [[cobaltous chloride co-treated with lipopolysaccharide, E coli O55-B5 co-treated with Phloretin] results in increased expression of IL1B mRNA] (PMID 32408695)
- bisphenol A diglycidyl ether affects the reaction [[lipopolysaccharide, E coli O55-B5 co-treated with Phloretin] affects the expression of IL1B mRNA] (PMID 32408695)
- butyloxycarbonyl-phenylalanyl-leucyl-phenylalanyl-leucyl-phenylalanine inhibits the reaction [lipoxin A4 inhibits the reaction [lipopolysaccharide, E coli O55-B5 results in increased expression of IL1B protein]] (PMID 29969931)
- Cannabidiol inhibits the reaction [lipopolysaccharide, E coli O55-B5 results in increased expression of IL1B mRNA] (PMID 19910459)
- Cannabidiol inhibits the reaction [lipopolysaccharide, E coli O55-B5 results in increased secretion of IL1B protein] (PMID 19910459)
- Capsaicin inhibits the reaction [lipopolysaccharide, E coli O55-B5 results in increased expression of IL1B protein] (PMID 19878665)
- Carbonyl Cyanide m-Chlorophenyl Hydrazone inhibits the reaction [[Adenosine Triphosphate co-treated with lipopolysaccharide, E coli O55-B5] results in increased expression of IL1B mRNA] (PMID 33524445)
- caryophyllene inhibits the reaction [lipopolysaccharide, E coli O55-B5 results in increased secretion of IL1B protein] (PMID 30620895)
- [cobaltous chloride co-treated with lipopolysaccharide, E coli O55-B5 co-treated with Phloretin] results in increased expression of IL1B mRNA (PMID 32408695)
- corynoline inhibits the reaction [lipopolysaccharide, E coli O55-B5 results in increased expression of IL1B protein] (PMID 34477289)
- dapansutrile inhibits the reaction [[lipopolysaccharide, E coli O55-B5 co-treated with Adenosine Triphosphate] results in increased expression of and results in increased secretion of IL1B protein] (PMID 29378952)
- dapansutrile inhibits the reaction [[lipopolysaccharide, E coli O55-B5 co-treated with Nigericin] results in increased secretion of IL1B protein] (PMID 29378952)
- Dronabinol inhibits the reaction [lipopolysaccharide, E coli O55-B5 results in increased expression of IL1B mRNA] (PMID 19910459)
- Dronabinol inhibits the reaction [lipopolysaccharide, E coli O55-B5 results in increased secretion of IL1B protein] (PMID 19910459)
- [Ethanol co-treated with lipopolysaccharide, E coli O55-B5] results in increased expression of IL1B protein (PMID 33516661)
- Folic Acid inhibits the reaction [lipopolysaccharide, E coli O55-B5 results in increased expression of IL1B mRNA] (PMID 27738387)
- Folic Acid inhibits the reaction [lipopolysaccharide, E coli O55-B5 results in increased secretion of IL1B protein] (PMID 27738387)
- fuzheng huayu inhibits the reaction [[lipopolysaccharide, E coli O55-B5 co-treated with Adenosine Triphosphate] results in increased expression of IL1B mRNA] (PMID 37544346)
- fuzheng huayu inhibits the reaction [[lipopolysaccharide, E coli O55-B5 co-treated with Adenosine Triphosphate] results in increased secretion of and results in increased cleavage of IL1B protein] (PMID 37544346)
- fuzheng huayu inhibits the reaction [[lipopolysaccharide, E coli O55-B5 co-treated with Adenosine Triphosphate] results in increased secretion of IL1B protein] (PMID 37544346)
- [Galactosamine co-treated with lipopolysaccharide, E coli O55-B5] results in increased expression of IL1B mRNA (PMID 28887131)
- genipin inhibits the reaction [lipopolysaccharide, E coli O55-B5 results in increased expression of IL1B protein] (PMID 27262946)
- Geraniin inhibits the reaction [lipopolysaccharide, E coli O55-B5 results in increased secretion of IL1B protein] (PMID 27181634)
- geraniol inhibits the reaction [[Alendronate co-treated with Lovastatin co-treated with lipopolysaccharide, E coli O55-B5] results in increased secretion of IL1B protein] (PMID 21430599)
- geraniol inhibits the reaction [[lipopolysaccharide, E coli O55-B5 co-treated with Galactosamine] results in increased expression of IL1B protein] (PMID 30550845)
- geraniol inhibits the reaction [lipopolysaccharide, E coli O55-B5 results in increased expression of IL1B mRNA] (PMID 29050341)
- geraniol inhibits the reaction [lipopolysaccharide, E coli O55-B5 results in increased expression of IL1B protein] (PMID 29050341)
- geraniol inhibits the reaction [[Pamidronate co-treated with lipopolysaccharide, E coli O55-B5] results in increased secretion of IL1B protein] (PMID 21282739)
- geraniol promotes the reaction [lonafarnib inhibits the reaction [[Alendronate co-treated with Lovastatin co-treated with lipopolysaccharide, E coli O55-B5] results in increased secretion of IL1B protein]] (PMID 21430599)
- geraniol promotes the reaction [manumycin inhibits the reaction [[Alendronate co-treated with Lovastatin co-treated with lipopolysaccharide, E coli O55-B5] results in increased secretion of IL1B protein]] (PMID 21430599)
- geraniol promotes the reaction [tipifarnib inhibits the reaction [[Alendronate co-treated with Lovastatin co-treated with lipopolysaccharide, E coli O55-B5] results in increased secretion of IL1B protein]] (PMID 21430599)
- Glycyrrhetinic Acid inhibits the reaction [lipopolysaccharide, E coli O55-B5 results in increased expression of IL1B mRNA] (PMID 23373965)
- GW 506033X inhibits the reaction [lipopolysaccharide, E coli O55-B5 results in increased expression of IL1B protein] (PMID 28511573)
- hesperetin inhibits the reaction [lipopolysaccharide, E coli O55-B5 results in increased expression of IL1B protein] (PMID 32762101)
- Imipramine affects the reaction [caryophyllene inhibits the reaction [lipopolysaccharide, E coli O55-B5 results in increased secretion of IL1B protein]] (PMID 30620895)
- Imipramine inhibits the reaction [lipopolysaccharide, E coli O55-B5 results in increased secretion of IL1B protein] (PMID 30620895)
- iodopravadoline inhibits the reaction [1,1-dimethylbutyl-1-deoxy-Delta(9)-THC inhibits the reaction [lipopolysaccharide, E coli O55-B5 results in increased secretion of IL1B protein]] (PMID 30620895)
- iodopravadoline inhibits the reaction [caryophyllene inhibits the reaction [lipopolysaccharide, E coli O55-B5 results in increased secretion of IL1B protein]] (PMID 30620895)
- jujuboside A inhibits the reaction [lipopolysaccharide, E coli O55-B5 results in increased expression of and results in increased cleavage of IL1B protein] (PMID 36502962)
- jujuboside A inhibits the reaction [lipopolysaccharide, E coli O55-B5 results in increased expression of IL1B mRNA] (PMID 36502962)
- KEAP1 gene mutant form promotes the reaction [lipopolysaccharide, E coli O55-B5 results in increased expression of IL1B mRNA] (PMID 23906629)
- KL protein inhibits the reaction [Tetrachlorodibenzodioxin promotes the reaction [lipopolysaccharide, E coli O55-B5 results in increased expression of IL1B mRNA]] (PMID 29885354)
- KL protein inhibits the reaction [Tetrachlorodibenzodioxin promotes the reaction [lipopolysaccharide, E coli O55-B5 results in increased expression of IL1B protein]] (PMID 29885354)
- Kynurenic Acid inhibits the reaction [lipopolysaccharide, E coli O55-B5 results in increased expression of IL1B protein] (PMID 35123988)
- Kynurenic Acid inhibits the reaction [lipopolysaccharide, E coli O55-B5 results in increased secretion of IL1B protein] (PMID 35123988)
- leonurine inhibits the reaction [lipopolysaccharide, E coli O55-B5 results in increased expression of IL1B mRNA] (PMID 31005592)
- ligustilide inhibits the reaction [lipopolysaccharide, E coli O55-B5 results in increased expression of IL1B mRNA] (PMID 33130971)
- ligustilide inhibits the reaction [lipopolysaccharide, E coli O55-B5 results in increased phosphorylation of IL1B protein] (PMID 33130971)
- ligustilide inhibits the reaction [lipopolysaccharide, E coli O55-B5 results in increased secretion of IL1B protein] (PMID 33130971)
- [lipopolysaccharide, E coli O55-B5 co-treated with Adenosine Triphosphate] results in increased expression of and results in increased secretion of IL1B protein (PMID 29378952)
- [lipopolysaccharide, E coli O55-B5 co-treated with Adenosine Triphosphate] results in increased expression of IL1B mRNA (PMID 29378952, 37544346)
- [lipopolysaccharide, E coli O55-B5 co-treated with Adenosine Triphosphate] results in increased secretion of and results in increased cleavage of IL1B protein (PMID 37544346)
- [lipopolysaccharide, E coli O55-B5 co-treated with Adenosine Triphosphate] results in increased secretion of IL1B protein (PMID 37544346)
- [lipopolysaccharide, E coli O55-B5 co-treated with Galactosamine] results in increased expression of IL1B protein (PMID 30550845)
- [lipopolysaccharide, E coli O55-B5 co-treated with Nigericin] results in increased secretion of IL1B protein (PMID 29378952)
- [lipopolysaccharide, E coli O55-B5 co-treated with Particulate Matter] results in increased expression of IL1B mRNA (PMID 15522845)
- [lipopolysaccharide, E coli O55-B5 co-treated with Phloretin] affects the expression of IL1B mRNA (PMID 32408695)
- [lipopolysaccharide, E coli O55-B5 co-treated with Phlorhizin] affects the expression of IL1B mRNA (PMID 32408695)
- [lipopolysaccharide, E coli O55-B5 co-treated with Poly dA-dT] results in increased secretion of IL1B protein (PMID 29378952)
- [lipopolysaccharide, E coli O55-B5 co-treated with Vehicle Emissions] results in increased expression of IL1B mRNA (PMID 15522845)
- lipopolysaccharide, E coli O55-B5 promotes the reaction [[Chromium Alloys co-treated with titanium alloy (TiAl6V4) co-treated with titanium nitride co-treated with Silicon Dioxide] results in increased expression of IL1B protein] (PMID 12168658)
- lipopolysaccharide, E coli O55-B5 results in increased expression of and results in increased cleavage of IL1B protein (PMID 36502962)
- lipoxin A4 inhibits the reaction [lipopolysaccharide, E coli O55-B5 results in increased expression of IL1B protein] (PMID 29969931)
- lonafarnib inhibits the reaction [[Alendronate co-treated with Lovastatin co-treated with lipopolysaccharide, E coli O55-B5] results in increased secretion of IL1B protein] (PMID 21430599)
- manumycin inhibits the reaction [[Alendronate co-treated with Lovastatin co-treated with lipopolysaccharide, E coli O55-B5] results in increased secretion of IL1B protein] (PMID 21430599)
- methyl 5-((tert-butylcarbamothioylhydrazinylidene)methyl)-1-(2,4-difluorophenyl)pyrazole-4-carboxylate inhibits the reaction [Kynurenic Acid inhibits the reaction [lipopolysaccharide, E coli O55-B5 results in increased expression of IL1B protein]] (PMID 35123988)
- MIR410 mRNA inhibits the reaction [hesperetin inhibits the reaction [lipopolysaccharide, E coli O55-B5 results in increased expression of IL1B protein]] (PMID 32762101)
- MIR410 mRNA inhibits the reaction [lipopolysaccharide, E coli O55-B5 results in increased expression of IL1B protein] (PMID 32762101)
- mitochondrial uncoupler BAM15 inhibits the reaction [[Adenosine Triphosphate co-treated with lipopolysaccharide, E coli O55-B5] results in increased expression of IL1B mRNA] (PMID 33524445)
- MW167 inhibits the reaction [lipopolysaccharide, E coli O55-B5 results in increased expression of IL1B protein] (PMID 37671635)
- N-(1,2,3,5,6,7-hexahydro-S-indacen-4-ylcarbamoyl)-4-(2-hydroxy-2-propanyl)-2-furansulfonamide inhibits the reaction [[lipopolysaccharide, E coli O55-B5 co-treated with Adenosine Triphosphate] results in increased secretion of IL1B protein] (PMID 29378952)
- Niclosamide inhibits the reaction [[Adenosine Triphosphate co-treated with lipopolysaccharide, E coli O55-B5] results in increased expression of IL1B mRNA] (PMID 33524445)
- [Nigericin co-treated with lipopolysaccharide, E coli O55-B5] results in increased expression of IL1B mRNA (PMID 39389441)
- [Nigericin co-treated with lipopolysaccharide, E coli O55-B5] results in increased secretion of IL1B protein (PMID 39389441)
- nimbolide inhibits the reaction [lipopolysaccharide, E coli O55-B5 results in increased expression of IL1B mRNA] (PMID 34780724)
- nuciferine inhibits the reaction [lipopolysaccharide, E coli O55-B5 results in increased expression of IL1B mRNA] (PMID 30056259)
- nuciferine inhibits the reaction [lipopolysaccharide, E coli O55-B5 results in increased expression of IL1B protein] (PMID 37734199)
- nuciferine inhibits the reaction [lipopolysaccharide, E coli O55-B5 results in increased secretion of IL1B protein] (PMID 30056259, 37734199)
- ONO 1301 inhibits the reaction [[Galactosamine co-treated with lipopolysaccharide, E coli O55-B5] results in increased expression of IL1B mRNA] (PMID 28887131)
- [Pamidronate co-treated with lipopolysaccharide, E coli O55-B5] results in increased secretion of IL1B protein (PMID 21282739)
- Pamidronate promotes the reaction [lipopolysaccharide, E coli O55-B5 results in increased secretion of IL1B protein] (PMID 21282739)
- Particulate Matter analog promotes the reaction [lipopolysaccharide, E coli O55-B5 results in increased expression of IL1B mRNA] (PMID 12832678)
- Particulate Matter analog promotes the reaction [lipopolysaccharide, E coli O55-B5 results in increased expression of IL1B protein] (PMID 12832678)
- Particulate Matter promotes the reaction [lipopolysaccharide, E coli O55-B5 results in increased expression of IL1B protein] (PMID 11991888)
- Resveratrol inhibits the reaction [lipopolysaccharide, E coli O55-B5 results in increased expression of IL1B mRNA] (PMID 24041027)
- S-allylmercapto-N-acetylcysteine inhibits the reaction [lipopolysaccharide, E coli O55-B5 results in increased secretion of IL1B protein] (PMID 37369159)
- Selenium inhibits the reaction [lipopolysaccharide, E coli O55-B5 results in increased expression of IL1B mRNA] (PMID 17630198)
- T 0070907 inhibits the reaction [VCE-003 analog inhibits the reaction [lipopolysaccharide, E coli O55-B5 results in increased expression of IL1B mRNA]] (PMID 29338785)
- tabersonine inhibits the reaction [lipopolysaccharide, E coli O55-B5 results in increased expression of IL1B protein] (PMID 36627344)
- TDO2 gene mutant form promotes the reaction [lipopolysaccharide, E coli O55-B5 results in increased expression of IL1B protein] (PMID 24930766)
- Tetrachlorodibenzodioxin promotes the reaction [lipopolysaccharide, E coli O55-B5 results in increased expression of IL1B mRNA] (PMID 29885354)
- Tetrachlorodibenzodioxin promotes the reaction [lipopolysaccharide, E coli O55-B5 results in increased secretion of IL1B protein] (PMID 29885354)
- tetralin analog inhibits the reaction [lipopolysaccharide, E coli O55-B5 results in increased expression of IL1B protein] (PMID 26731479)
- theaflavin-3,3'-digallate inhibits the reaction [lipopolysaccharide, E coli O55-B5 results in increased expression of IL1B mRNA] (PMID 27871911)
- theaflavin-3,3'-digallate inhibits the reaction [lipopolysaccharide, E coli O55-B5 results in increased secretion of IL1B protein] (PMID 27871911)
- tin protoporphyrin IX inhibits the reaction [Resveratrol inhibits the reaction [lipopolysaccharide, E coli O55-B5 results in increased expression of IL1B mRNA]] (PMID 24041027)
- tipifarnib inhibits the reaction [[Alendronate co-treated with Lovastatin co-treated with lipopolysaccharide, E coli O55-B5] results in increased secretion of IL1B protein] (PMID 21430599)
- titanium dioxide promotes the reaction [lipopolysaccharide, E coli O55-B5 results in increased secretion of IL1B protein] (PMID 27216632)
- TRPV1 gene mutant form inhibits the reaction [1-(2-(1-adamantyl)ethyl)-1-pentyl-3-(3-(4-pyridyl)propyl)urea inhibits the reaction [lipopolysaccharide, E coli O55-B5 results in increased expression of IL1B protein]] (PMID 19878665)
- TRPV1 gene mutant form inhibits the reaction [Capsaicin inhibits the reaction [lipopolysaccharide, E coli O55-B5 results in increased expression of IL1B protein]] (PMID 19878665)
- VCE-003 analog inhibits the reaction [lipopolysaccharide, E coli O55-B5 results in increased expression of IL1B mRNA] (PMID 29338785)
- [VCE-003 co-treated with 2-chloro-5-nitrobenzanilide] inhibits the reaction [lipopolysaccharide, E coli O55-B5 results in increased expression of IL1B mRNA] (PMID 29338785)
- Vehicle Emissions analog promotes the reaction [lipopolysaccharide, E coli O55-B5 results in increased expression of IL1B mRNA] (PMID 12832678)
- Vehicle Emissions analog promotes the reaction [lipopolysaccharide, E coli O55-B5 results in increased expression of IL1B protein] (PMID 12832678)
- Vehicle Emissions promotes the reaction [lipopolysaccharide, E coli O55-B5 results in increased expression of IL1B protein] (PMID 11991888)
- neocuproine inhibits the reaction [lipopolysaccharide, E coli O55-B5 results in increased expression of IL2 protein] (PMID 23604539)
- neocuproine inhibits the reaction [lipopolysaccharide, E coli O55-B5 results in increased expression of IL3 protein] (PMID 23604539)
- neocuproine inhibits the reaction [lipopolysaccharide, E coli O55-B5 results in increased expression of IL4 protein] (PMID 23604539)
- 1,2-dibromo-4-(1,2-dibromoethyl)cyclohexane inhibits the reaction [lipopolysaccharide, E coli O55-B5 results in increased expression of IL6 mRNA] (PMID 31696622)
- 1,7-dimethylxanthine inhibits the reaction [lipopolysaccharide, E coli O55-B5 results in increased expression of IL6 mRNA] (PMID 19962977)
- 1,7-dimethylxanthine inhibits the reaction [lipopolysaccharide, E coli O55-B5 results in increased expression of IL6 protein] (PMID 19962977)
- 1-hydroxy-2-naphthoic acid analog inhibits the reaction [lipopolysaccharide, E coli O55-B5 results in increased expression of IL6 mRNA] (PMID 21667204)
- 1-hydroxy-2-naphthoic acid analog inhibits the reaction [lipopolysaccharide, E coli O55-B5 results in increased secretion of IL6 protein] (PMID 21667204)
- 2-chloro-5-nitrobenzanilide inhibits the reaction [ligustilide inhibits the reaction [lipopolysaccharide, E coli O55-B5 results in increased expression of IL6 mRNA]] (PMID 33130971)
- 2-chloro-5-nitrobenzanilide inhibits the reaction [ligustilide inhibits the reaction [lipopolysaccharide, E coli O55-B5 results in increased secretion of IL6 protein]] (PMID 33130971)
- 2''-galloylhyperin inhibits the reaction [lipopolysaccharide, E coli O55-B5 results in increased expression of IL6 protein] (PMID 30849337)
- 3,5-dibromo-4-(3,4-dimethoxyphenyl)-1H-pyrrole-2-carboxylic acid ethyl ester analog inhibits the reaction [lipopolysaccharide, E coli O55-B5 results in increased expression of IL6 mRNA] (PMID 29247640)
- 3,5-dibromo-4-(3,4-dimethoxyphenyl)-1H-pyrrole-2-carboxylic acid ethyl ester analog inhibits the reaction [lipopolysaccharide, E coli O55-B5 results in increased secretion of IL6 protein] (PMID 29247640)
- 3-benzyl-5-((2-nitrophenoxy)methyl)dihydrofuran-2(3H)-one inhibits the reaction [Metformin inhibits the reaction [lipopolysaccharide, E coli O55-B5 results in increased expression of IL6 protein]] (PMID 29859833)
- 3-Hydroxybutyric Acid promotes the reaction [[lipopolysaccharide, E coli O55-B5 co-treated with Galactosamine] results in increased expression of IL6 protein] (PMID 31332890)
- 3-oxo-29-noroleana-1,9(11),12-trien-2,20-dicarbonitrile inhibits the reaction [lipopolysaccharide, E coli O55-B5 results in increased expression of IL6 mRNA] (PMID 23373965)
- 4-hydroxybenzoic acid affects the reaction [lipopolysaccharide, E coli O55-B5 affects the expression of IL6 mRNA] (PMID 39389441)
- 6-methoxyflavone inhibits the reaction [lipopolysaccharide, E coli O55-B5 results in increased secretion of IL6 protein] (PMID 35272244)
- asperuloside inhibits the reaction [lipopolysaccharide, E coli O55-B5 results in increased expression of IL6 mRNA] (PMID 33974900)
- asperuloside inhibits the reaction [lipopolysaccharide, E coli O55-B5 results in increased expression of IL6 protein] (PMID 33974900)
- benzyloxycarbonylleucyl-leucyl-leucine aldehyde inhibits the reaction [[Chloroquine co-treated with lipopolysaccharide, E coli O55-B5] results in increased secretion of IL6 protein] (PMID 28134560)
- benzyloxycarbonylleucyl-leucyl-leucine aldehyde inhibits the reaction [lipopolysaccharide, E coli O55-B5 results in increased secretion of IL6 protein] (PMID 28134560)
- bifenthrin inhibits the reaction [lipopolysaccharide, E coli O55-B5 results in increased expression of IL6 mRNA] (PMID 27916261)
- bisphenol A diglycidyl ether affects the reaction [[cobaltous chloride co-treated with lipopolysaccharide, E coli O55-B5 co-treated with Phloretin] results in increased expression of IL6 mRNA] (PMID 32408695)
- bisphenol A diglycidyl ether affects the reaction [[lipopolysaccharide, E coli O55-B5 co-treated with Phloretin] affects the expression of IL6 mRNA] (PMID 32408695)
- bisphenol A diglycidyl ether affects the reaction [[lipopolysaccharide, E coli O55-B5 co-treated with Phlorhizin] affects the expression of IL6 mRNA] (PMID 32408695)
- bisphenol A diglycidyl ether inhibits the reaction [Phloretin inhibits the reaction [[cobaltous chloride co-treated with lipopolysaccharide, E coli O55-B5] results in increased secretion of IL6 protein]] (PMID 32408695)
- Bortezomib inhibits the reaction [[Chloroquine co-treated with lipopolysaccharide, E coli O55-B5] results in increased secretion of IL6 protein] (PMID 28134560)
- Bortezomib inhibits the reaction [lipopolysaccharide, E coli O55-B5 results in increased secretion of IL6 protein] (PMID 28134560)
- Cannabidiol inhibits the reaction [lipopolysaccharide, E coli O55-B5 results in increased secretion of IL6 protein] (PMID 19910459)
- Catechin inhibits the reaction [lipopolysaccharide, E coli O55-B5 results in increased expression of IL6 mRNA] (PMID 30453148)
- Catechin inhibits the reaction [lipopolysaccharide, E coli O55-B5 results in increased expression of IL6 protein] (PMID 30453148)
- [Chloroquine co-treated with lipopolysaccharide, E coli O55-B5] results in increased secretion of IL6 protein (PMID 28134560)
- Chloroquine inhibits the reaction [lipopolysaccharide, E coli O55-B5 results in increased expression of IL6 mRNA] (PMID 28134560)
- Chloroquine inhibits the reaction [lipopolysaccharide, E coli O55-B5 results in increased secretion of IL6 protein] (PMID 28134560)
- [cobaltous chloride co-treated with lipopolysaccharide, E coli O55-B5 co-treated with Phloretin] results in increased expression of IL6 mRNA (PMID 32408695)
- [cobaltous chloride co-treated with lipopolysaccharide, E coli O55-B5] results in increased secretion of IL6 protein (PMID 32408695)
- Decitabine inhibits the reaction [lipopolysaccharide, E coli O55-B5 results in increased expression of IL6 mRNA] (PMID 24440346)
- Decitabine inhibits the reaction [lipopolysaccharide, E coli O55-B5 results in increased expression of IL6 protein] (PMID 24440346)
- Dexamethasone inhibits the reaction [lipopolysaccharide, E coli O55-B5 results in increased expression of IL6 protein] (PMID 30849337)
- dorsomorphin inhibits the reaction [Metformin inhibits the reaction [lipopolysaccharide, E coli O55-B5 results in increased expression of IL6 protein]] (PMID 29859833)
- Dronabinol inhibits the reaction [lipopolysaccharide, E coli O55-B5 results in increased secretion of IL6 protein] (PMID 19910459)
- Flavonoids inhibits the reaction [lipopolysaccharide, E coli O55-B5 results in increased expression of IL6 mRNA] (PMID 36958387)
- fuzheng huayu inhibits the reaction [[lipopolysaccharide, E coli O55-B5 co-treated with Adenosine Triphosphate] results in increased expression of IL6 mRNA] (PMID 37544346)
- fuzheng huayu inhibits the reaction [[lipopolysaccharide, E coli O55-B5 co-treated with Adenosine Triphosphate] results in increased secretion of IL6 protein] (PMID 37544346)
- [Galactosamine co-treated with lipopolysaccharide, E coli O55-B5] results in increased expression of IL6 mRNA (PMID 28887131)
- genipin inhibits the reaction [lipopolysaccharide, E coli O55-B5 results in increased expression of IL6 protein] (PMID 27262946)
- Geraniin inhibits the reaction [lipopolysaccharide, E coli O55-B5 results in increased secretion of IL6 protein] (PMID 27181634)
- geraniol inhibits the reaction [lipopolysaccharide, E coli O55-B5 results in increased expression of IL6 mRNA] (PMID 29050341)
- geraniol inhibits the reaction [lipopolysaccharide, E coli O55-B5 results in increased expression of IL6 protein] (PMID 29050341)
- Glycyrrhetinic Acid inhibits the reaction [lipopolysaccharide, E coli O55-B5 results in increased expression of IL6 mRNA] (PMID 23373965)
- GW 506033X inhibits the reaction [lipopolysaccharide, E coli O55-B5 results in increased expression of IL6 protein] (PMID 28511573)
- hesperetin inhibits the reaction [lipopolysaccharide, E coli O55-B5 results in increased expression of IL6 protein] (PMID 32762101)
- KEAP1 gene mutant form promotes the reaction [lipopolysaccharide, E coli O55-B5 results in increased expression of IL6 mRNA] (PMID 23906629)
- KEAP1 gene mutant form promotes the reaction [lipopolysaccharide, E coli O55-B5 results in increased secretion of IL6 protein] (PMID 23906629)
- leonurine inhibits the reaction [lipopolysaccharide, E coli O55-B5 results in increased expression of IL6 mRNA] (PMID 31005592)
- ligustilide inhibits the reaction [lipopolysaccharide, E coli O55-B5 results in increased expression of IL6 mRNA] (PMID 33130971)
- ligustilide inhibits the reaction [lipopolysaccharide, E coli O55-B5 results in increased secretion of IL6 protein] (PMID 33130971)
- [lipopolysaccharide, E coli O55-B5 co-treated with Adenosine Triphosphate] results in increased expression of IL6 mRNA (PMID 37544346)
- [lipopolysaccharide, E coli O55-B5 co-treated with Adenosine Triphosphate] results in increased secretion of IL6 protein (PMID 37544346)
